Mirtazapine
Rattus norvegicus, Comparative Toxicogenomics Database, MeSH D000078785

Mirtazapine results in increased expression of mRNA:
- Atg7, Col1a1, Nppb, Tgfb1 (PMID 35066094)
- Drd1 (PMID 16499906)

Mirtazapine results in increased expression of protein:
- Becn1, Hmgb1, Pik3c3, Sqstm1 (PMID 35066094)
- Nfe2l2 (PMID 37403423)

Mirtazapine results in decreased expression of protein:
- Rela, Tlr4 (PMID 37403423)
- Lamp1 (PMID 35066094)

Mirtazapine results in decreased phosphorylation of protein:
- Akt1, Mtor (PMID 35066094)

Interactions in context:
- Ethanol promotes the reaction [Mirtazapine results in decreased phosphorylation of AKT1 protein] (PMID 35066094)
- HMGB1 protein affects the reaction [Ethanol promotes the reaction [Mirtazapine results in decreased phosphorylation of AKT1 protein]] (PMID 35066094)
- HMGB1 protein affects the reaction [Mirtazapine results in decreased phosphorylation of AKT1 protein] (PMID 35066094)
- Ethanol promotes the reaction [Mirtazapine results in increased expression of ATG7 mRNA] (PMID 35066094)
- HMGB1 protein affects the reaction [Ethanol promotes the reaction [Mirtazapine results in increased expression of ATG7 mRNA]] (PMID 35066094)
- HMGB1 protein affects the reaction [Mirtazapine results in increased expression of ATG7 mRNA] (PMID 35066094)
- 3-methyladenine inhibits the reaction [Ethanol promotes the reaction [Mirtazapine results in increased expression of BECN1 protein]] (PMID 35066094)
- 3-methyladenine inhibits the reaction [Mirtazapine results in increased expression of BECN1 protein] (PMID 35066094)
- Ethanol promotes the reaction [Mirtazapine results in increased expression of BECN1 protein] (PMID 35066094)
- HMGB1 protein affects the reaction [Ethanol promotes the reaction [Mirtazapine results in increased expression of BECN1 protein]] (PMID 35066094)
- HMGB1 protein affects the reaction [Mirtazapine results in increased expression of BECN1 protein] (PMID 35066094)
- Mirtazapine inhibits the reaction [Indomethacin results in increased activity of CAT protein] (PMID 19034656)
- 3-methyladenine inhibits the reaction [Ethanol promotes the reaction [Mirtazapine results in increased expression of COL1A1 mRNA]] (PMID 35066094)
- 3-methyladenine inhibits the reaction [Mirtazapine results in increased expression of COL1A1 mRNA] (PMID 35066094)
- Ethanol promotes the reaction [Mirtazapine results in increased expression of COL1A1 mRNA] (PMID 35066094)
- HMGB1 protein affects the reaction [Ethanol promotes the reaction [Mirtazapine results in increased expression of COL1A1 mRNA]] (PMID 35066094)
- HMGB1 protein affects the reaction [Mirtazapine results in increased expression of COL1A1 mRNA] (PMID 35066094)
- Mirtazapine inhibits the reaction [Quinpirole binds to DRD2 protein] (PMID 12523492)
- Mirtazapine inhibits the reaction [Quinpirole binds to DRD3 protein] (PMID 12523492)
- Ethanol promotes the reaction [Mirtazapine results in increased expression of HMGB1 protein] (PMID 35066094)
- HMGB1 protein affects the reaction [Ethanol promotes the reaction [Mirtazapine results in decreased expression of LAMP1 protein]] (PMID 35066094)
- HMGB1 protein affects the reaction [Ethanol promotes the reaction [Mirtazapine results in decreased phosphorylation of MTOR protein]] (PMID 35066094)
- HMGB1 protein affects the reaction [Ethanol promotes the reaction [Mirtazapine results in increased expression of NPPB mRNA]] (PMID 35066094)
- HMGB1 protein affects the reaction [Ethanol promotes the reaction [Mirtazapine results in increased expression of PIK3C3 protein]] (PMID 35066094)
- HMGB1 protein affects the reaction [Ethanol promotes the reaction [Mirtazapine results in increased expression of SQSTM1 protein]] (PMID 35066094)
- HMGB1 protein affects the reaction [Ethanol promotes the reaction [Mirtazapine results in increased expression of TGFB1 mRNA]] (PMID 35066094)
- HMGB1 protein affects the reaction [Mirtazapine results in decreased expression of LAMP1 protein] (PMID 35066094)
- HMGB1 protein affects the reaction [Mirtazapine results in decreased phosphorylation of MTOR protein] (PMID 35066094)
- HMGB1 protein affects the reaction [Mirtazapine results in increased expression of NPPB mRNA] (PMID 35066094)
- HMGB1 protein affects the reaction [Mirtazapine results in increased expression of PIK3C3 protein] (PMID 35066094)
- HMGB1 protein affects the reaction [Mirtazapine results in increased expression of SQSTM1 protein] (PMID 35066094)
- HMGB1 protein affects the reaction [Mirtazapine results in increased expression of TGFB1 mRNA] (PMID 35066094)
- Mirtazapine inhibits the reaction [Cadmium results in increased expression of IL1B protein] (PMID 37403423)
- Mirtazapine inhibits the reaction [Cadmium results in increased expression of IL6 protein] (PMID 37403423)
- Ethanol promotes the reaction [Mirtazapine results in decreased expression of LAMP1 protein] (PMID 35066094)
- Mirtazapine inhibits the reaction [Indomethacin results in increased activity of MPO protein] (PMID 19034656)
- Ethanol promotes the reaction [Mirtazapine results in decreased phosphorylation of MTOR protein] (PMID 35066094)
- 3-methyladenine inhibits the reaction [Ethanol promotes the reaction [Mirtazapine results in increased expression of NPPB mRNA]] (PMID 35066094)
- 3-methyladenine inhibits the reaction [Mirtazapine results in increased expression of NPPB mRNA] (PMID 35066094)
- Ethanol promotes the reaction [Mirtazapine results in increased expression of NPPB mRNA] (PMID 35066094)
- 3-methyladenine inhibits the reaction [Ethanol promotes the reaction [Mirtazapine results in increased expression of PIK3C3 protein]] (PMID 35066094)
- 3-methyladenine inhibits the reaction [Mirtazapine results in increased expression of PIK3C3 protein] (PMID 35066094)
- Ethanol promotes the reaction [Mirtazapine results in increased expression of PIK3C3 protein] (PMID 35066094)
- 3-methyladenine inhibits the reaction [Ethanol promotes the reaction [Mirtazapine results in increased expression of SQSTM1 protein]] (PMID 35066094)
- 3-methyladenine inhibits the reaction [Mirtazapine results in increased expression of SQSTM1 protein] (PMID 35066094)
- Ethanol promotes the reaction [Mirtazapine results in increased expression of SQSTM1 protein] (PMID 35066094)
- Ethanol promotes the reaction [Mirtazapine results in increased expression of TGFB1 mRNA] (PMID 35066094)
- Mirtazapine inhibits the reaction [Cadmium results in increased expression of TNF protein] (PMID 37403423)

Effects on cell and tissue processes:
- 3-methyladenine inhibits the reaction [Ethanol promotes the reaction [Mirtazapine results in decreased cellular metabolic process]], in Embryo, Mammalian, Myoblasts, Cardiac, Cell Line (PMID 35066094)
- 3-methyladenine inhibits the reaction [Mirtazapine results in decreased cellular metabolic process], in Embryo, Mammalian, Myoblasts, Cardiac, Cell Line (PMID 35066094)
- Ethanol promotes the reaction [Mirtazapine results in decreased cellular metabolic process], in Embryo, Mammalian, Myoblasts, Cardiac, Cell Line (PMID 35066094)
- HMGB1 protein affects the reaction [Ethanol promotes the reaction [Mirtazapine results in decreased cellular metabolic process]], in Embryo, Mammalian, Myoblasts, Cardiac, Cell Line (PMID 35066094)
- Mirtazapine results in decreased cellular metabolic process, in Embryo, Mammalian, Myoblasts, Cardiac, Cell Line (PMID 35066094)
- Mirtazapine inhibits the reaction [Cadmium results in increased positive regulation of inflammatory response], in Brain (PMID 37403423)
- Mirtazapine inhibits the reaction [Cadmium results in increased positive regulation of reactive oxygen species biosynthetic process], in Brain (PMID 37403423)
- 3-methyladenine inhibits the reaction [Ethanol promotes the reaction [Mirtazapine results in increased protein lipidation]], in Embryo, Mammalian, Myoblasts, Cardiac, Cell Line (PMID 35066094)
- 3-methyladenine inhibits the reaction [Mirtazapine results in increased protein lipidation], in Embryo, Mammalian, Myoblasts, Cardiac, Cell Line (PMID 35066094)
- bafilomycin A1 promotes the reaction [Ethanol promotes the reaction [Mirtazapine results in increased protein lipidation]], in Embryo, Mammalian, Myoblasts, Cardiac, Cell Line (PMID 35066094)
- Ethanol promotes the reaction [Mirtazapine results in increased protein lipidation], in Embryo, Mammalian, Myoblasts, Cardiac, Cell Line (PMID 35066094)
- HMGB1 protein affects the reaction [Ethanol promotes the reaction [Mirtazapine results in increased protein lipidation]], in Embryo, Mammalian, Myoblasts, Cardiac, Cell Line (PMID 35066094)
- HMGB1 protein affects the reaction [Mirtazapine results in increased protein lipidation], in Embryo, Mammalian, Myoblasts, Cardiac, Cell Line (PMID 35066094)
- Mirtazapine results in increased protein lipidation, in Embryo, Mammalian, Myoblasts, Cardiac, Cell Line (PMID 35066094)
